AMP biosynthesis via salvage pathway in Mycobacterium avium (strain 104)

Class: Purine metabolism

Sub-pathway: AMP from adenine
Step 1 of 1: Adenine phosphoribosyltransferase, gene apt (MAV_3465), UniProt A0QIA9, EC 2.4.2.7
  AMP + diphosphate = 5-phospho-alpha-D-ribose 1-diphosphate + adenine [RHEA:16609]
  Location: Cytoplasm
  Evidence for the pathway: by sequence model
